Proanthocyanidins
Homo sapiens, Comparative Toxicogenomics Database, MeSH D044945

Proanthocyanidins results in decreased expression of protein:
- CD44, CTNNB1, DVL1, DVL2, DVL3, MYC, NANOG, POU5F1, PROM1 (PMID 37551626)
- BCL2 (PMID 29654773)
- SNCA (PMID 29976995)

Proanthocyanidins results in increased expression of mRNA:
- BAX, CASP3, TP53 (PMID 29654773)
- AQP3 (PMID 33294640)

Proanthocyanidins results in increased expression of protein:
- BAX, TP53 (PMID 29654773)

Proanthocyanidins results in decreased expression of mRNA:
- BCL2 (PMID 29654773)

Proanthocyanidins results in increased cleavage of protein:
- CASP3 (PMID 29654773)

Proanthocyanidins results in decreased phosphorylation of protein:
- GSK3B (PMID 37551626)

Interactions in context:
- Proanthocyanidins inhibits the reaction [Arsenic Trioxide results in decreased expression of ABCC1 protein] (PMID 31355259)
- Proanthocyanidins promotes the reaction [Arsenic Trioxide results in increased expression of AS3MT protein] (PMID 31355259)
- Proanthocyanidins inhibits the reaction [quinocetone metabolite results in decreased expression of ATF1 mRNA] (PMID 26802905)
- Proanthocyanidins inhibits the reaction [quinocetone metabolite affects the expression of CREB1 mRNA] (PMID 26802905)
- Lithium Chloride inhibits the reaction [Proanthocyanidins results in decreased expression of CTNNB1 protein] (PMID 37551626)
- Proanthocyanidins affects the reaction [cyadox metabolite affects the expression of CYP11B1 protein] (PMID 26802905)
- Proanthocyanidins affects the reaction [Mequindox metabolite results in decreased expression of CYP11B1 protein] (PMID 26802905)
- Proanthocyanidins affects the reaction [quinocetone metabolite affects the expression of CYP11B1 mRNA] (PMID 26802905)
- Proanthocyanidins affects the reaction [quinocetone metabolite affects the expression of CYP11B1 protein] (PMID 26802905)
- Proanthocyanidins inhibits the reaction [cyadox metabolite results in decreased expression of CYP11B1 mRNA] (PMID 26802905)
- Proanthocyanidins inhibits the reaction [Mequindox metabolite results in decreased expression of CYP11B1 mRNA] (PMID 26802905)
- Proanthocyanidins affects the reaction [cyadox metabolite affects the expression of CYP11B2 mRNA] (PMID 26802905)
- Proanthocyanidins affects the reaction [cyadox metabolite affects the expression of CYP11B2 protein] (PMID 26802905)
- Proanthocyanidins affects the reaction [Mequindox metabolite results in decreased expression of CYP11B2 protein] (PMID 26802905)
- Proanthocyanidins affects the reaction [quinocetone metabolite affects the expression of CYP11B2 protein] (PMID 26802905)
- Proanthocyanidins inhibits the reaction [Mequindox metabolite results in decreased expression of CYP11B2 mRNA] (PMID 26802905)
- Proanthocyanidins inhibits the reaction [quinocetone metabolite results in decreased expression of CYP11B2 mRNA] (PMID 26802905)
- Lithium Chloride inhibits the reaction [Proanthocyanidins results in decreased phosphorylation of GSK3B protein] (PMID 37551626)
- Lithium Chloride inhibits the reaction [Proanthocyanidins results in decreased expression of MYC protein] (PMID 37551626)
- Lithium Chloride inhibits the reaction [Proanthocyanidins results in decreased expression of NANOG protein] (PMID 37551626)
- Proanthocyanidins inhibits the reaction [quinocetone metabolite affects the expression of NR4A1 mRNA] (PMID 26802905)
- Proanthocyanidins inhibits the reaction [quinocetone metabolite results in decreased expression of NR4A2 mRNA] (PMID 26802905)
- Proanthocyanidins inhibits the reaction [quinocetone metabolite affects the expression of NR5A1 mRNA] (PMID 26802905)
- Lithium Chloride inhibits the reaction [Proanthocyanidins results in decreased expression of POU5F1 protein] (PMID 37551626)

Effects on cell and tissue processes:
- Proanthocyanidins inhibits the reaction [cyadox metabolite results in decreased aldosterone biosynthetic process], in Adrenal Cortex, Cell Line, Tumor (PMID 26802905)
- Proanthocyanidins inhibits the reaction [Mequindox metabolite results in decreased aldosterone biosynthetic process], in Adrenal Cortex, Cell Line, Tumor (PMID 26802905)
- Proanthocyanidins inhibits the reaction [quinocetone metabolite results in decreased aldosterone biosynthetic process], in Adrenal Cortex, Cell Line, Tumor (PMID 26802905)
- Proanthocyanidins results in increased apoptotic process, in Prostate, Cell Line, Tumor (PMID 29654773)
- Lithium Chloride inhibits the reaction [Proanthocyanidins results in decreased cell population proliferation], in HCT116 Cells (PMID 37551626)
- Lithium Chloride inhibits the reaction [Proanthocyanidins results in decreased cell population proliferation], in HT29 Cells (PMID 37551626)
- Proanthocyanidins results in decreased cell population proliferation, in Prostate, Cell Line, Tumor (PMID 29654773)
- Proanthocyanidins results in decreased cell population proliferation, in HCT116 Cells (PMID 37551626)
- Proanthocyanidins results in decreased cell population proliferation, in HT29 Cells (PMID 37551626)
- Lithium Chloride inhibits the reaction [[Proanthocyanidins results in increased susceptibility to Oxaliplatin] which results in decreased cellular metabolic process], in HT29 Cells (PMID 37551626)
- Lithium Chloride inhibits the reaction [[Proanthocyanidins results in increased susceptibility to Oxaliplatin] which results in decreased cellular metabolic process], in HCT116 Cells (PMID 37551626)
- Proanthocyanidins results in decreased cellular metabolic process, in HT29 Cells (PMID 37551626)
- Proanthocyanidins results in decreased cellular metabolic process, in HCT116 Cells (PMID 37551626)
- [Proanthocyanidins results in increased susceptibility to Oxaliplatin] which results in decreased cellular metabolic process, in HCT116 Cells (PMID 37551626)
- [Proanthocyanidins results in increased susceptibility to Oxaliplatin] which results in decreased cellular metabolic process, in HT29 Cells (PMID 37551626)
- Proanthocyanidins affects cellular response to arsenic-containing substance, in Hepatocytes, Cell Line (PMID 31355259)
- [Proanthocyanidins affects cellular response to arsenic-containing substance] which affects the metabolism of Arsenic Trioxide, in Hepatocytes, Cell Line (PMID 31355259)
- [[Proanthocyanidins affects cellular response to arsenic-containing substance] which affects the metabolism of Arsenic Trioxide] which results in decreased abundance of arsenite, in Hepatocytes, Cell Line (PMID 31355259)
- [[Proanthocyanidins affects cellular response to arsenic-containing substance] which affects the metabolism of Arsenic Trioxide] which results in increased abundance of arsenic acid, in Hepatocytes, Cell Line (PMID 31355259)
- [[Proanthocyanidins affects cellular response to arsenic-containing substance] which affects the metabolism of Arsenic Trioxide] which results in increased abundance of Cacodylic Acid, in Hepatocytes, Cell Line (PMID 31355259)
- [[Proanthocyanidins affects cellular response to arsenic-containing substance] which affects the metabolism of Arsenic Trioxide] which results in increased abundance of monomethylarsonous acid, in Hepatocytes, Cell Line (PMID 31355259)
- Proanthocyanidins inhibits the reaction [[Arsenic Trioxide affects glutathione metabolic process] which results in decreased abundance of Glutathione], in Hepatocytes, Cell Line (PMID 31355259)
- Proanthocyanidins affects the reaction [Mequindox metabolite results in decreased glutathione peroxidase activity], in Adrenal Cortex, Cell Line, Tumor (PMID 26802905)
- Proanthocyanidins inhibits the reaction [cyadox metabolite results in decreased glutathione peroxidase activity], in Adrenal Cortex, Cell Line, Tumor (PMID 26802905)
- Proanthocyanidins affects the reaction [quinocetone metabolite results in increased lipid catabolic process], in Adrenal Cortex, Cell Line, Tumor (PMID 26802905)
- Proanthocyanidins inhibits the reaction [cyadox metabolite results in increased lipid catabolic process], in Adrenal Cortex, Cell Line, Tumor (PMID 26802905)
- Proanthocyanidins inhibits the reaction [Mequindox metabolite results in increased lipid catabolic process], in Adrenal Cortex, Cell Line, Tumor (PMID 26802905)
- Proanthocyanidins results in increased negative regulation of mitotic cell cycle, in Prostate, Cell Line, Tumor (PMID 29654773)
- 3-methyladenine inhibits the reaction [Proanthocyanidins results in increased positive regulation of autophagy], in Hep G2 Cells (PMID 25289774)
- Proanthocyanidins results in increased positive regulation of autophagy, in Hep G2 Cells (PMID 25289774)
- Proanthocyanidins results in decreased positive regulation of mitochondrial membrane potential, in Hep G2 Cells (PMID 25289774)
- Acetylcysteine inhibits the reaction [Proanthocyanidins results in increased positive regulation of reactive oxygen species biosynthetic process], in Hep G2 Cells (PMID 25289774)
- Proanthocyanidins results in increased positive regulation of reactive oxygen species biosynthetic process, in Hep G2 Cells (PMID 25289774)
- Proanthocyanidins results in increased reactive oxygen species biosynthetic process, in Prostate, Cell Line, Tumor (PMID 29654773)
- [Proanthocyanidins co-treated with Arsenic Trioxide] affects S-adenosylmethionine metabolic process, in Hepatocytes, Cell Line (PMID 31355259)
- [[Proanthocyanidins co-treated with Arsenic Trioxide] affects S-adenosylmethionine metabolic process] which results in decreased abundance of S-Adenosylmethionine, in Hepatocytes, Cell Line (PMID 31355259)
- Proanthocyanidins inhibits the reaction [Mequindox metabolite results in decreased superoxide dismutase activity], in Adrenal Cortex, Cell Line, Tumor (PMID 26802905)
